Relations of Homo sapiens PPP1R14A in PhosphoSitePlus, through Pathway Commons

PPP1R14A has its phosphorylation controlled by CAMK2A [PMID 12604330, 21406692, 21983960, 22496350, 22617229, 23911959 and 1 more]; DAPK3 [PMID 11287002, 12144526, 12495628, 12563012, 12604330, 12804574 and 10 more]; ILK [PMID 11287002, 12144526, 12495628, 12563012, 12604330, 12804574 and 10 more]; PRKACA [PMID 11287002, 12144526, 12495628, 12563012, 12604330, 12804574 and 10 more]; PRKCA [PMID 11287002, 12144526, 12495628, 12563012, 12604330, 12804574 and 10 more]; PRKCD [PMID 11287002, 12144526, 12495628, 12563012, 12604330, 12804574 and 10 more]; PRKCE [PMID 11287002, 12144526, 12495628, 12563012, 12604330, 12804574 and 10 more]; PRKCZ [PMID 11287002, 12144526, 12495628, 12563012, 12604330, 12804574 and 10 more]; PRKD1 [PMID 11287002, 12144526, 12495628, 12563012, 12604330, 12804574 and 10 more]; PRKG1 [PMID 11287002, 12144526, 12495628, 12563012, 12604330, 12804574 and 10 more]; ROCK2 [PMID 11287002, 12144526, 12495628, 12563012, 12604330, 12804574 and 10 more].